Relations of Homo sapiens Arsenic in Comparative Toxicogenomics Database, through Pathway Commons

Arsenic is used to produce dimethylarsinic acid; methylarsonic acid.